Pathway figure: Signal transduction pathways from the cell membrane to the nucleus discussed in this article
Paper: TGF-beta signal transduction in chronic kidney disease. H. William Schnaper, et al. Front Biosci (Landmark Ed). ;14:2448-2465. PMC4367189, F2
Text mining of the figure suggests these Homo sapiens genes: SMAD3, DAB2, SP1, SP3, TFE3, MTOR, SKI, FOXH1, ING2, RUNX2

Caption: Signal transduction pathways from the cell membrane to the nucleus discussed in this article. Solid lines with arrows indicate positive effects; broken lines indicate inhibitory effects. Tsp, thrombospondin; HA, hyaluronan; 1, TGF-beta receptor (TbetaR) I; 2, TbetaR II; PI3K, Phosphatidylinositol-3-kinase; SARA, Smad anchor for receptor activation; Dab2, disabled-2; TAK, TGF-beta-activated kinase; FAK, focal adhesion kinase; PKC, protein kinase C; UBQ, ubiquitin; Smad3-cP, Smad3 phosphorylated on the C-terminus; Smad3-LP-cP, Smad3 phosphorylated at the linker region and at the C-terminus; CTGF, connective tissue growth factor; ECM, extracellular matrix. Three inhibitory pathways, involving (respectively) bone morphogenetic protein-7, hepatocyte growth factor and the nuclear receptor-associated hormones, are not shown because they act at multiple sites in the Smad2/Smad3-mediated pathway. The inclusion of arrows depicting both enhancing and inhibiting effects for Smad linker region phosphorylation indicate that the implications of these phosphorylation events remain poorly defined.
